RNASE2 (ribonuclease, RNase A family, 2 (liver, eosinophil-derived neurotoxin))
Signalling relations curated in SPIKE. Organism: Homo sapiens.

- Upstream: SPI1 regulates (effect not stated) RNASE2 by transcription regulation [van Dijk 1998, PMID 9490699]